MCU (Homo sapiens): relations recorded in HumanCyc
Pathway Commons derived these pairs by rule from the database's reactions. Any PMIDs belong to those reactions, and may not test the pair.

MCU controls transport of the chemical calcium(2+) [PMID 7399049, 20693986, 21685886, 21685888, 23101630, 23409044 and 10 more].
MCU is in a complex with MCUB [PMID 14681455, 24231807, 31533452, 32093523, 32315830]; MICU1 [PMID 14681455, 24231807, 24514027, 31533452, 31862210, 32093523 and 2 more]; MICU2 [PMID 14681455, 24231807, 31533452, 32093523, 32315830, 32494073]; SMDT1 [PMID 14681455, 24231807, 24514027, 31533452, 31862210, 32093523 and 2 more].